Mir103-1 (MGI:MGI:3619058)
GO-CAM causal activity model. Organism: Mus musculus.

Annotated activities:
- Mir103-1 acts causally upstream of or within cellular response to amino acid stimulus (occurs in liver) [PMID 20548288]
- Mir103-1 acts causally upstream of or within cellular response to leukemia inhibitory factor [PMID 20439489]
- Mir103-1 acts causally upstream of or within response to bacterium [PMID 24205035]
- Mir103-1 acts causally upstream of or within positive regulation of adipose tissue development [PMID 19188425]
- Mir103-1 acts causally upstream of or within response to oxygen levels [PMID 18723672]
- Mir103-1 acts causally upstream of or within cellular response to growth factor stimulus [PMID 20223197]
- Mir103-1 acts causally upstream of or within positive regulation of transcription by RNA polymerase II [PMID 19188425]
- Mir103-1 acts causally upstream of or within cellular response to tumor necrosis factor [PMID 19188425]